A lipid-related gene of Caenorhabditis elegans (LIPID MAPS Proteome Database).

EC Number: 1.14.19.-
Function: Catalyzes the desaturation of oleic acid (Delta(9)-18:1, or C18:1(n-9)) to linoleic acid (Delta(9,12)-18:2, or C18:2(n-6)). This desaturation event is essential for the synthesis of longer chain polyunsaturated fatty acids (PUFAs) such as arachidonic acid (AA, or C20:4(n-6)) and eicosapentaenoic acid (EPA, or C20:5(n- 3)). {ECO:0000269 PubMed:10775428, ECO:0000269 PubMed:11972048}.
Pathway: Lipid metabolism; polyunsaturated fatty acid biosynthesis. {ECO:0000269 PubMed:10775428, ECO:0000269 PubMed:11972048}.
Similarity: Belongs to the fatty acid desaturase family. {ECO:0000305}.
Subcellular Location: Membrane {ECO:0000305}; Multi-pass membrane protein {ECO:0000305}.
KEGG pathways: Biosynthesis of unsaturated fatty acids; Fatty acid metabolism
GO function: delta12-fatty acid dehydrogenase activity (IMP); stearoyl-CoA 9-desaturase activity (IDA)
GO process: collagen and cuticulin-based cuticle development (IMP); fatty acid elongation (IMP); innate immune response (IEP); reproduction (IMP); unsaturated fatty acid biosynthetic process (IMP)
GO component: integral component of membrane (IEA)
Domains: Fatty acid desaturase, type 1; Protein of unknown function DUF3474

This is fat-2, Protein FAT-2 (Caenorhabditis elegans).